GDP-L-fucose biosynthesis II (from L-fucose)

Organism: Homo sapiens
Source: HumanCyc (Pathway Commons 12) PWY-6

General Background L-Fucose is an important monosaccharide and a carbohydrate component of the human antigenic glycoproteins and glycolipids of erythrocyte membranes. It is found in xyloglucans and rhamnogalacturonans I and II. Fucosylation is performed by fucosyltransferases which require the activated form GDP-L-fucose (GDP-Fuc) as the donor substrate. The formation of UDP-Fuc occurs via two routes: a) a salvage pathway leading to the formation of UDP-Fuc from free L-fucose (this pathway), and b) a de novo synthesis route from GDP-D-mannose (GDP-L-fucose biosynthesis I (from GDP-D-mannose)).

Steps in order:

Reaction 1: L-fucose + ATP → beta-L-fucose 1-phosphate + ADP + H+
Equation: ATP + L-fucose → beta-L-fucose 1-phosphate + ADP + H+
Takes place in: cytosol
Enzyme or catalyst: L-fucose kinase (FCSK) [cytoplasm] (EC 2.7.1.52)
Followed by: step 2

Reaction 2: beta-L-fucose 1-phosphate + GTP + H+ → GDP-L-fucose + diphosphate
Equation: beta-L-fucose 1-phosphate + H+ + GTP → diphosphate + GDP-L-fucose
Takes place in: cytosol
Enzyme or catalyst: fucose-1-phosphate guanylyltransferase (FPGT) [cytoplasm] (EC 2.7.7.30)
Where:
  GDP-L-fucose: any of GDP-beta-L-fucose(2-)

Participating genes (2): FCSK, FPGT